# ABCG2
Organism: Homo sapiens

Complexes listed under this subunit:
- Abcg8-Abcg4 complex: ABCG4, ABCG8, ABCG2 [Compleat; PMID 14504269]
- Abcg5-Abcg4 complex: ABCG4, ABCG5, ABCG2 [Compleat; PMID 14504269]
- ABCG2 x2 [PDB; PDB:8bht, PDB:8p7w, PDB:6hij, PDB:7ojh, PDB:7oj8, PDB:6vxh, PDB:7neq, PDB:6hco]